# ETV5 (ETS variant transcription factor 5)

Organism: Homo sapiens
Source: OmniPath curated transcription factor targets

Targets, with the resources that list them (2):
- ICAM1 (intercellular adhesion molecule 1): CollecTRI, DoRothEA, ExTRI, GOA, NTNU.Curated, TRRUST; PMID 15857832, 9572487
- MMP2 (matrix metallopeptidase 2): ARACNe-GTEx, CollecTRI, DoRothEA, TRRUST; PMID 22968857
